Metal ion-based nanodelivery platforms for cGAS–STING pathway activation
Nanotechnology-driven STING regulation for on-demand therapy. Qianwen Mu, et al. Acta Pharm Sin B. 2026 May;16(5). PMC13198241, F5

Metal ion-based nanodelivery platforms for cGAS–STING pathway activation. (A) The CMP is a composite material consisting of CDNs, Mn2+, phospholipid-(histidine)11 (DOPE-H11), and a PEG-lipid layer. Mn2+ enhances the IFN-I responses induced by STING agonists. Mn2+ and CDNs spontaneously self-assemble into a coordination polymer, with the CDN-Mn2+ complex being coated by DOPE-H11 via Mn-histidine interactions to form the CDN-Mn@DOPE structure. This is followed by PEGylation, resulting in the creation of the final CMPs129. Reprinted with the permission from Ref. 129. Copyright © 2021, Nat Nanotechnol. (B) Working model of ZnCDA in the TME: (a) Systemic administration of ZnCDA disrupts tumor vasculature by activating endothelial STING, thereby enhancing the accumulation of ZnCDA in the TME through an amplified EPR effect. (b) Once within the TME, ZnCDA selectively targets tumor-associated macrophages (TAMs) and modulates their antigen processing and presentation. (c) TAMs that internalize ZnCDA initiate an antitumor T cell response. (d) The antitumor efficacy of ZnCDA is independent of IFNγ, and preexisting T cells in tumors with T cell inflammation are sufficient to mediate the therapeutic effect137. Reprinted with the permission from Ref. 137. Copyright © 2022, Nat Nanotechnol

Candidate Homo sapiens genes, from OCR of the figure and alias matching: TAM, IRF3, IFNG
